Compound: 3-Methoxy-19-norpregna-1,3,5(10)-trien-20-one
KEGG compound C15167

Properties:
Formula: C21H28O2
Exact mass: 312.2089
Mol weight: 312.4458

Cross-references:
PubChem: 17396164
ChEBI: 79685
NIKKAJI: J2.793.226F
